Il10ra: innate immunity interactions
Curated in InnateDB. Organism: Mus musculus.

Il10ra interacts with Tal1 (physical association; Il10ra dna). chromatin immunoprecipitation assay, hematopoietic progenitor cell, hematopoietic cell line, PMID 19346495
Il10ra physically interacts with Il10 (physical interaction). protein cross-linking with a bifunctional reagent, PMID 8248239